Pathway: 7,8-dihydroneopterin triphosphate biosynthesis
Organism: Photorhabdus laumondii subsp. laumondii (strain DSM 15139 / CIP 105565 / TT01) (Photorhabdus luminescens subsp. laumondii)

Class: Cofactor biosynthesis

Sub-pathway: 7,8-dihydroneopterin triphosphate from GTP
Step 1 of 1: GTP cyclohydrolase 1, gene folE (plu1543), UniProt Q7N6K7, EC 3.5.4.16
  GTP + H2O = 7,8-dihydroneopterin 3'-triphosphate + formate + H(+) [RHEA:17473]
  Evidence for the pathway: by sequence model
